MNXR130883: adenosylmethionine--8-amino-7-oxononanoate transaminase

Reaction: (7R,8S)-7,8-diammoniononanoate + S-adenosyl-4-methylsulfanyl-2-oxobutanoate = (S)-S-adenosyl-L-methionine + 7-Amino-8-oxononanoate
Not balanced or not checked.
Compounds:
- (7R,8S)-7,8-diammoniononanoate (MNXM1140; chebi:149469), C9H21N2O2, charge 1, SMILES C[C@H]([NH3+])[C@H]([NH3+])CCCCCC(=O)[O-]
- S-adenosyl-4-methylsulfanyl-2-oxobutanoate (MNXM733832; metacycM:S-ADENOSYL-4-METHYLTHIO-2-OXOBUTANOATE), C15H19N5O6S, charge 0, SMILES C[S@@+](CCC(=O)C(=O)[O-])C[C@H]1O[C@@H](N2C=NC3=C(N)N=CN=C32)[C@H](O)[C@@H]1O
- (S)-S-adenosyl-L-methionine (MNXM1363766; chebi:142094), C15H23N6O5S, charge 1, SMILES C[S@@+](CC[C@H]([NH3+])C(=O)[O-])C[C@H]1O[C@@H](N2C=NC3=C2N=CN=C3N)[C@H](O)[C@@H]1O
- 7-Amino-8-oxononanoate (MNXM166664; sabiorkM:27139)
EC numbers: 2.6.1.62 (adenosylmethionine--8-amino-7-oxononanoate transaminase)

The same reaction in each source database:
- SABIO-RK 11886: S-Adenosyl-L-methionine + 7-Amino-8-oxononanoate = 7,8-Diaminononanoate + S-Adenosyl-4-methylthio-2-oxobutanoate
